Glycerophospholipid Metabolism in Escherichia coli O127:H6 str. E2348/69 (part 1 of 2)
Subsystem of iE2348C_1286, a genome-scale metabolic model of Escherichia coli O127:H6 str. E2348/69. It holds 246 reactions and 24 genes.

1. Lysophospholipase L2 (2-acylglycerophosphoethanolamine, n-C12:0) (LPLIPAL2E120)
   2-Acyl-sn-glycero-3-phosphoethanolamine (n-C12:0) + H2O => Dodecanoate (n-C12:0) + Sn-Glycero-3-phosphoethanolamine + H+  (cytosol)
   Genes: E2348C_RS22140

2. 2-acyl-glycerophospho-ethanolamine acyltransferase (n-C12:0) (2AGPEAT120)
   2-Acyl-sn-glycero-3-phosphoethanolamine (n-C12:0) + ATP + Dodecanoate (n-C12:0) => AMP + Phosphatidylethanolamine (didodecanoyl, n-C12:0) + Diphosphate  (cytosol)
   Genes: E2348C_RS16665

3. 2-acyl-glycerophospho-glycerol acyltransferase (n-C12:0) (2AGPGAT120)
   2-Acyl-sn-glycero-3-phosphoglycerol (n-C12:0) + ATP + Dodecanoate (n-C12:0) => AMP + Phosphatidylglycerol (didodecanoyl, n-C12:0) + Diphosphate  (cytosol)
   Genes: E2348C_RS16665

4. Lysophospholipase L2 (acyltransferase, 2-acyl-glycerophosphoethanolamine, n-C12:0) (LPLIPAL2ATE120)
   2-Acyl-sn-glycero-3-phosphoethanolamine (n-C12:0) + Phosphatidylglycerol (didodecanoyl, n-C12:0) => Acyl phosphatidylglycerol (n-C12:0) + Sn-Glycero-3-phosphoethanolamine  (cytosol)
   Genes: E2348C_RS22140

5. Glycerophosphodiester phosphodiesterase (Glycerophosphoethanolamine) (GPDDA2), EC 3.1.4.46, 3.1.4.2
   Sn-Glycero-3-phosphoethanolamine + H2O => Ethanolamine + Glycerol 3-phosphate + H+  (cytosol)
   Genes: E2348C_RS19795

6. Acyl-phosphate:glycerol-3-phosphate acyltransferase (C12:0) (APG3PAT120)
   Dodecanoly-phosphate (n-C12:0) + Glycerol 3-phosphate => 1-dodecanoyl-sn-glycerol 3-phosphate + H+ + Phosphate  (cytosol)
   Genes: E2348C_RS17995

7. 1-tetradecanoyl-sn-glycerol 3-phosphate O-acyltransferase (n-C12:0) (AGPAT120), EC 2.3.1.51
   1-dodecanoyl-sn-glycerol 3-phosphate + Dodecanoyl-ACP (n-C12:0ACP) => Acyl carrier protein + 1,2-didodecanoyl-sn-glycerol 3-phosphate  (cytosol)
   Genes: E2348C_RS17775

8. CDP-diacylglycerol synthetase (n-C12:0) (DASYN120), EC 2.7.7.41
   CTP + H+ + 1,2-didodecanoyl-sn-glycerol 3-phosphate => CDP-1,2-didodecanoylglycerol + Diphosphate  (cytosol)
   Genes: cdsA [E2348C_RS00930]

9. CDP-Diacylglycerol pyrophostatase (n-C12:0) (CDAPPA120), EC 3.6.1.26
   CDP-1,2-didodecanoylglycerol + H2O => CMP + 2 H+ + 1,2-didodecanoyl-sn-glycerol 3-phosphate  (cytosol)
   Genes: E2348C_RS22685

10. Phosphatidate phosphatase (n-C12:0) (PAPA120)
   H2O + 1,2-didodecanoyl-sn-glycerol 3-phosphate => 1,2-Diacyl-sn-glycerol (didodecanoyl, n-C12:0) + Phosphate  (cytosol)
   Genes: E2348C_RS07820

11. Diacylglycerol kinase (n-C12:0) (DAGK120)
   1,2-Diacyl-sn-glycerol (didodecanoyl, n-C12:0) + ATP => ADP + H+ + 1,2-didodecanoyl-sn-glycerol 3-phosphate  (cytosol)
   Genes: E2348C_RS23465

12. Phosphatidylserine syntase (n-C12:0) (PSSA120), EC 2.7.8.8
   CDP-1,2-didodecanoylglycerol + L-Serine => CMP + H+ + Phosphatidylserine (didodecanoyl, n-C12:0)  (cytosol)
   Genes: pssA [E2348C_RS15335]

13. Phosphatidylserine decarboxylase (n-C12:0) (PSD120), EC 4.1.1.65
   H+ + Phosphatidylserine (didodecanoyl, n-C12:0) => CO2 + Phosphatidylethanolamine (didodecanoyl, n-C12:0)  (cytosol)
   Genes: E2348C_RS24145

14. Phosphatidylglycerol synthase (n-C12:0) (PGSA120), EC 2.7.8.5
   CDP-1,2-didodecanoylglycerol + Glycerol 3-phosphate => CMP + H+ + Phosphatidylglycerophosphate (didodecanoyl, n-C12:0)  (cytosol)
   Genes: E2348C_RS10870

15. Phosphatidylglycerol phosphate phosphatase (n-C14:0) (PGPP120), EC 3.1.3.27
   H2O + Phosphatidylglycerophosphate (didodecanoyl, n-C12:0) => Phosphatidylglycerol (didodecanoyl, n-C12:0) + Phosphate  (cytosol)
   Genes: E2348C_RS07820 or E2348C_RS01855

16. Lysophospholipase L2 (acyltransferase, 2-acyl-glycerophosphoglycerol, n-C12:0) (LPLIPAL2ATG120)
   2-Acyl-sn-glycero-3-phosphoglycerol (n-C12:0) + Phosphatidylglycerol (didodecanoyl, n-C12:0) => Acyl phosphatidylglycerol (n-C12:0) + Glycerophosphoglycerol  (cytosol)
   Genes: E2348C_RS22140

17. Glycerophosphodiester phosphodiesterase (Glycerophosphoglycerol) (GPDDA4), EC 3.1.4.46
   Glycerophosphoglycerol + H2O => Glycerol 3-phosphate + Glycerol + H+  (cytosol)
   Genes: E2348C_RS19795

18. Acyl-phosphate:glycerol-3-phosphate acyltransferase (C14:0) (APG3PAT140)
   Glycerol 3-phosphate + Tetradecanoyl-phosphate (n-C14:0) => 1-tetradecanoyl-sn-glycerol 3-phosphate + H+ + Phosphate  (cytosol)
   Genes: E2348C_RS17995

19. 1-tetradecanoyl-sn-glycerol 3-phosphate O-acyltransferase (n-C14:0) (AGPAT140), EC 2.3.1.51
   1-tetradecanoyl-sn-glycerol 3-phosphate + Myristoyl-ACP (n-C14:0ACP) => Acyl carrier protein + 1,2-ditetradecanoyl-sn-glycerol 3-phosphate  (cytosol)
   Genes: E2348C_RS17775

20. CDP-diacylglycerol synthetase (n-C14:0) (DASYN140), EC 2.7.7.41
   CTP + H+ + 1,2-ditetradecanoyl-sn-glycerol 3-phosphate => CDP-1,2-ditetradecanoylglycerol + Diphosphate  (cytosol)
   Genes: cdsA [E2348C_RS00930]

21. CDP-Diacylglycerol pyrophostatase (n-C14:0) (CDAPPA140), EC 3.6.1.26
   CDP-1,2-ditetradecanoylglycerol + H2O => CMP + 2 H+ + 1,2-ditetradecanoyl-sn-glycerol 3-phosphate  (cytosol)
   Genes: E2348C_RS22685

22. Phosphatidate phosphatase (n-C14:0) (PAPA140)
   H2O + 1,2-ditetradecanoyl-sn-glycerol 3-phosphate => 1,2-Diacyl-sn-glycerol (ditetradecanoyl, n-C14:0) + Phosphate  (cytosol)
   Genes: E2348C_RS07820

23. Diacylglycerol kinase (n-C14:0) (DAGK140)
   1,2-Diacyl-sn-glycerol (ditetradecanoyl, n-C14:0) + ATP => ADP + H+ + 1,2-ditetradecanoyl-sn-glycerol 3-phosphate  (cytosol)
   Genes: E2348C_RS23465

24. Phosphatidylserine syntase (n-C14:0) (PSSA140)
   CDP-1,2-ditetradecanoylglycerol + L-Serine => CMP + H+ + Phosphatidylserine (ditetradecanoyl, n-C14:0)  (cytosol)
   Genes: pssA [E2348C_RS15335]

25. Phosphatidylserine decarboxylase (n-C14:0) (PSD140)
   H+ + Phosphatidylserine (ditetradecanoyl, n-C14:0) => CO2 + Phosphatidylethanolamine (ditetradecanoyl, n-C14:0)  (cytosol)
   Genes: E2348C_RS24145

26. Phosphatidylglycerol synthase (n-C14:0) (PGSA140)
   CDP-1,2-ditetradecanoylglycerol + Glycerol 3-phosphate => CMP + H+ + Phosphatidylglycerophosphate (ditetradecanoyl, n-C14:0)  (cytosol)
   Genes: E2348C_RS10870

27. Phosphatidylglycerol phosphate phosphatase (n-C14:0) (PGPP140)
   H2O + Phosphatidylglycerophosphate (ditetradecanoyl, n-C14:0) => Phosphatidylglycerol (ditetradecanoyl, n-C14:0) + Phosphate  (cytosol)
   Genes: E2348C_RS07820 or E2348C_RS01855

28. Lysophospholipase L2 (acyltransferase, 2-acyl-glycerophosphoethanolamine, n-C14:0) (LPLIPAL2ATE140)
   2-Acyl-sn-glycero-3-phosphoethanolamine (n-C14:0) + Phosphatidylglycerol (ditetradecanoyl, n-C14:0) => Acyl phosphatidylglycerol (n-C14:0) + Sn-Glycero-3-phosphoethanolamine  (cytosol)
   Genes: E2348C_RS22140

29. Lysophospholipase L2 (acyltransferase, 2-acyl-glycerophosphoglycerol, n-C14:0) (LPLIPAL2ATG140)
   2-Acyl-sn-glycero-3-phosphoglycerol (n-C14:0) + Phosphatidylglycerol (ditetradecanoyl, n-C14:0) => Acyl phosphatidylglycerol (n-C14:0) + Glycerophosphoglycerol  (cytosol)
   Genes: E2348C_RS22140

30. Acyl-phosphate:glycerol-3-phosphate acyltransferase (C14:1) (APG3PAT141)
   Glycerol 3-phosphate + Tetradecanoyl-phosphate (n-C14:1) => 1-tetradec-7-enoyl-sn-glycerol 3-phosphate + H+ + Phosphate  (cytosol)
   Genes: E2348C_RS17995

31. 1-tetradec-7-enoyl-sn-glycerol 3-phosphate O-acyltransferase (n-C14:1) (AGPAT141), EC 2.3.1.51
   1-tetradec-7-enoyl-sn-glycerol 3-phosphate + Cis-tetradec-7-enoyl-[acyl-carrier protein] (n-C14:1) => Acyl carrier protein + 1,2-ditetradec-7-enoyl-sn-glycerol 3-phosphate  (cytosol)
   Genes: E2348C_RS17775

32. CDP-diacylglycerol synthetase (n-C14:1) (DASYN141), EC 2.7.7.41
   CTP + H+ + 1,2-ditetradec-7-enoyl-sn-glycerol 3-phosphate => CDP-1,2-ditetradec-7-enoylglycerol + Diphosphate  (cytosol)
   Genes: cdsA [E2348C_RS00930]

33. CDP-Diacylglycerol pyrophostatase (n-C14:1) (CDAPPA141), EC 3.6.1.26
   CDP-1,2-ditetradec-7-enoylglycerol + H2O => CMP + 2 H+ + 1,2-ditetradec-7-enoyl-sn-glycerol 3-phosphate  (cytosol)
   Genes: E2348C_RS22685

34. Phosphatidate phosphatase (n-C14:1) (PAPA141)
   H2O + 1,2-ditetradec-7-enoyl-sn-glycerol 3-phosphate => 1,2-Diacyl-sn-glycerol (ditetradec-7-enoyl, n-C14:1) + Phosphate  (cytosol)
   Genes: E2348C_RS07820

35. Diacylglycerol kinase (n-C14:1) (DAGK141)
   1,2-Diacyl-sn-glycerol (ditetradec-7-enoyl, n-C14:1) + ATP => ADP + H+ + 1,2-ditetradec-7-enoyl-sn-glycerol 3-phosphate  (cytosol)
   Genes: E2348C_RS23465

36. Phosphatidylserine syntase (n-C14:1) (PSSA141)
   CDP-1,2-ditetradec-7-enoylglycerol + L-Serine => CMP + H+ + Phosphatidylserine (ditetradec-7-enoyl, n-C14:1)  (cytosol)
   Genes: pssA [E2348C_RS15335]

37. Phosphatidylserine decarboxylase (n-C14:1) (PSD141)
   H+ + Phosphatidylserine (ditetradec-7-enoyl, n-C14:1) => CO2 + Phosphatidylethanolamine (ditetradec-7-enoyl, n-C14:1)  (cytosol)
   Genes: E2348C_RS24145

38. Phosphatidylglycerol synthase (n-C14:1) (PGSA141)
   CDP-1,2-ditetradec-7-enoylglycerol + Glycerol 3-phosphate => CMP + H+ + Phosphatidylglycerophosphate (ditetradec-7-enoyl, n-C14:1)  (cytosol)
   Genes: E2348C_RS10870

39. Phosphatidylglycerol phosphate phosphatase (n-C14:1) (PGPP141)
   H2O + Phosphatidylglycerophosphate (ditetradec-7-enoyl, n-C14:1) => Phosphatidylglycerol (ditetradec-7-enoyl, n-C14:1) + Phosphate  (cytosol)
   Genes: E2348C_RS07820 or E2348C_RS01855

40. Lysophospholipase L2 (acyltransferase, 2-acyl-glycerophosphoethanolamine, n-C14:1) (LPLIPAL2ATE141)
   2-Acyl-sn-glycero-3-phosphoethanolamine (n-C14:1) + Phosphatidylglycerol (ditetradec-7-enoyl, n-C14:1) => Acyl phosphatidylglycerol (n-C14:1) + Sn-Glycero-3-phosphoethanolamine  (cytosol)
   Genes: E2348C_RS22140

41. Lysophospholipase L2 (acyltransferase, 2-acyl-glycerophosphoglycerol, n-C14:1) (LPLIPAL2ATG141)
   2-Acyl-sn-glycero-3-phosphoglycerol (n-C14:1) + Phosphatidylglycerol (ditetradec-7-enoyl, n-C14:1) => Acyl phosphatidylglycerol (n-C14:1) + Glycerophosphoglycerol  (cytosol)
   Genes: E2348C_RS22140

42. Acyl-phosphate:glycerol-3-phosphate acyltransferase (C16:0) (APG3PAT160)
   Glycerol 3-phosphate + Hexadecanoyl-phosphate (n-C16:0) => 1-hexadecanoyl-sn-glycerol 3-phosphate + H+ + Phosphate  (cytosol)
   Genes: E2348C_RS17995

43. 1-hexadecanoyl-sn-glycerol 3-phosphate O-acyltransferase (n-C16:0) (AGPAT160), EC 2.3.1.51
   1-hexadecanoyl-sn-glycerol 3-phosphate + Palmitoyl-ACP (n-C16:0ACP) => Acyl carrier protein + 1,2-dihexadecanoyl-sn-glycerol 3-phosphate  (cytosol)
   Genes: E2348C_RS17775

44. CDP-diacylglycerol synthetase (n-C16:0) (DASYN160), EC 2.7.7.41
   CTP + H+ + 1,2-dihexadecanoyl-sn-glycerol 3-phosphate => CDP-1,2-dihexadecanoylglycerol + Diphosphate  (cytosol)
   Genes: cdsA [E2348C_RS00930]

45. CDP-Diacylglycerol pyrophostatase (n-C16:0) (CDAPPA160), EC 3.6.1.26
   CDP-1,2-dihexadecanoylglycerol + H2O => CMP + 2 H+ + 1,2-dihexadecanoyl-sn-glycerol 3-phosphate  (cytosol)
   Genes: E2348C_RS22685

46. Phosphatidate phosphatase (n-C16:0) (PAPA160), EC 3.1.3.4
   H2O + 1,2-dihexadecanoyl-sn-glycerol 3-phosphate => 1,2-Diacyl-sn-glycerol (dihexadecanoyl, n-C16:0) + Phosphate  (cytosol)
   Genes: E2348C_RS07820

47. Diacylglycerol kinase (n-C16:0) (DAGK160), EC 2.7.1.107
   1,2-Diacyl-sn-glycerol (dihexadecanoyl, n-C16:0) + ATP => ADP + H+ + 1,2-dihexadecanoyl-sn-glycerol 3-phosphate  (cytosol)
   Genes: E2348C_RS23465

48. Phosphatidylserine syntase (n-C16:0) (PSSA160), EC 2.7.8.8
   CDP-1,2-dihexadecanoylglycerol + L-Serine => CMP + H+ + Phosphatidylserine (dihexadecanoyl, n-C16:0)  (cytosol)
   Genes: pssA [E2348C_RS15335]

49. Phosphatidylserine decarboxylase (n-C16:0) (PSD160), EC 4.1.1.65
   H+ + Phosphatidylserine (dihexadecanoyl, n-C16:0) => CO2 + Phosphatidylethanolamine (dihexadecanoyl, n-C16:0)  (cytosol)
   Genes: E2348C_RS24145

50. Phosphatidylglycerol synthase (n-C16:0) (PGSA160), EC 2.7.8.5
   CDP-1,2-dihexadecanoylglycerol + Glycerol 3-phosphate => CMP + H+ + Phosphatidylglycerophosphate (dihexadecanoyl, n-C16:0)  (cytosol)
   Genes: E2348C_RS10870

51. Phosphatidylglycerol phosphate phosphatase (n-C16:0) (PGPP160), EC 3.1.3.27
   H2O + Phosphatidylglycerophosphate (dihexadecanoyl, n-C16:0) => Phosphatidylglycerol (dihexadecanoyl, n-C16:0) + Phosphate  (cytosol)
   Genes: E2348C_RS01855 or E2348C_RS07820

52. Lysophospholipase L2 (acyltransferase, 2-acyl-glycerophosphoglycerol, n-C16:0) (LPLIPAL2ATG160)
   2-Acyl-sn-glycero-3-phosphoglycerol (n-C16:0) + Phosphatidylglycerol (dihexadecanoyl, n-C16:0) => Acyl phosphatidylglycerol (n-C16:0) + Glycerophosphoglycerol  (cytosol)
   Genes: E2348C_RS22140

53. Lysophospholipase L2 (acyltransferase, 2-acyl-glycerophosphoethanolamine, n-C16:0) (LPLIPAL2ATE160)
   2-Acyl-sn-glycero-3-phosphoethanolamine (n-C16:0) + Phosphatidylglycerol (dihexadecanoyl, n-C16:0) => Acyl phosphatidylglycerol (n-C16:0) + Sn-Glycero-3-phosphoethanolamine  (cytosol)
   Genes: E2348C_RS22140

54. Acyl-phosphate:glycerol-3-phosphate acyltransferase (C16:1) (APG3PAT161)
   Glycerol 3-phosphate + Hexadecanoyl-phosphate (n-C16:1) => 1-hexadec-9-enoyl-sn-glycerol 3-phosphate + H+ + Phosphate  (cytosol)
   Genes: E2348C_RS17995

55. 1-hexadec-7-enoyl-sn-glycerol 3-phosphate O-acyltransferase (n-C16:1) (AGPAT161), EC 2.3.1.51
   1-hexadec-9-enoyl-sn-glycerol 3-phosphate + Cis-hexadec-9-enoyl-[acyl-carrier protein] (n-C16:1) => Acyl carrier protein + 1,2-dihexadec-9-enoyl-sn-glycerol 3-phosphate  (cytosol)
   Genes: E2348C_RS17775

56. CDP-diacylglycerol synthetase (n-C16:1) (DASYN161), EC 2.7.7.41
   CTP + H+ + 1,2-dihexadec-9-enoyl-sn-glycerol 3-phosphate => CDP-1,2-dihexadec-9-enoylglycerol + Diphosphate  (cytosol)
   Genes: cdsA [E2348C_RS00930]

57. CDP-Diacylglycerol pyrophostatase (n-C16:1) (CDAPPA161), EC 3.6.1.26
   CDP-1,2-dihexadec-9-enoylglycerol + H2O => CMP + 2 H+ + 1,2-dihexadec-9-enoyl-sn-glycerol 3-phosphate  (cytosol)
   Genes: E2348C_RS22685

58. Phosphatidate phosphatase (n-C16:1) (PAPA161)
   H2O + 1,2-dihexadec-9-enoyl-sn-glycerol 3-phosphate => 1,2-Diacyl-sn-glycerol (dihexadec-9-enoyl, n-C16:1) + Phosphate  (cytosol)
   Genes: E2348C_RS07820

59. Diacylglycerol kinase (n-C16:1) (DAGK161)
   1,2-Diacyl-sn-glycerol (dihexadec-9-enoyl, n-C16:1) + ATP => ADP + H+ + 1,2-dihexadec-9-enoyl-sn-glycerol 3-phosphate  (cytosol)
   Genes: E2348C_RS23465

60. Phosphatidylserine syntase (n-C16:1) (PSSA161), EC 2.7.8.8
   CDP-1,2-dihexadec-9-enoylglycerol + L-Serine => CMP + H+ + Phosphatidylserine (dihexadec-9-enoyl, n-C16:1)  (cytosol)
   Genes: pssA [E2348C_RS15335]

61. Phosphatidylserine decarboxylase (n-C16:1) (PSD161), EC 4.1.1.65
   H+ + Phosphatidylserine (dihexadec-9-enoyl, n-C16:1) => CO2 + Phosphatidylethanolamine (dihexadec-9enoyl, n-C16:1)  (cytosol)
   Genes: E2348C_RS24145

62. Cyclopropane fatty acid synthase (Phosphatidylethanolamine, n-C16:0) (CFAS160E), EC 2.1.1.79
   2 S-Adenosyl-L-methionine + Phosphatidylethanolamine (dihexadec-9enoyl, n-C16:1) => 2 S-Adenosyl-L-homocysteine + Cyclopropane phosphatidylethanolamine (dihexadec-9,10-cyclo-anoyl, n-C16:0 cyclo) + 2 H+  (cytosol)
   Genes: E2348C_RS09345

63. Phosphatidylglycerol synthase (n-C16:1) (PGSA161), EC 2.7.8.5
   CDP-1,2-dihexadec-9-enoylglycerol + Glycerol 3-phosphate => CMP + H+ + Phosphatidylglycerophosphate (dihexadec-9-enoyl, n-C16:1)  (cytosol)
   Genes: E2348C_RS10870

64. Phosphatidylglycerol phosphate phosphatase (n-C16:1) (PGPP161), EC 3.1.3.27
   H2O + Phosphatidylglycerophosphate (dihexadec-9-enoyl, n-C16:1) => Phosphatidylglycerol (dihexadec-9-enoyl, n-C16:1) + Phosphate  (cytosol)
   Genes: E2348C_RS07820 or E2348C_RS01855

65. Lysophospholipase L2 (acyltransferase, 2-acyl-glycerophosphoglycerol, n-C16:1) (LPLIPAL2ATG161)
   2-Acyl-sn-glycero-3-phosphoglycerol (n-C16:1) + Phosphatidylglycerol (dihexadec-9-enoyl, n-C16:1) => Acyl phosphatidylglycerol (n-C16:1) + Glycerophosphoglycerol  (cytosol)
   Genes: E2348C_RS22140

66. Cyclopropane fatty acid synthase (Phosphatidylglycerol, n-C16:0) (CFAS160G), EC 2.1.1.79
   2 S-Adenosyl-L-methionine + Phosphatidylglycerol (dihexadec-9-enoyl, n-C16:1) => 2 S-Adenosyl-L-homocysteine + Cyclopropane phosphatidylglycerol (dihexadec-9,10-cyclo-anoyl, n-C16:0 cyclo) + 2 H+  (cytosol)
   Genes: E2348C_RS09345

67. Lysophospholipase L2 (acyltransferase, 2-acyl-glycerophosphoethanolamine, n-C16:1) (LPLIPAL2ATE161)
   2-Acyl-sn-glycero-3-phosphoethanolamine (n-C16:1) + Phosphatidylglycerol (dihexadec-9-enoyl, n-C16:1) => Acyl phosphatidylglycerol (n-C16:1) + Sn-Glycero-3-phosphoethanolamine  (cytosol)
   Genes: E2348C_RS22140

68. Acyl-phosphate:glycerol-3-phosphate acyltransferase (C18:0) (APG3PAT180)
   Glycerol 3-phosphate + Octadecanoyl-phosphate (n-C18:0) => 1-octadecanoyl-sn-glycerol 3-phosphate + H+ + Phosphate  (cytosol)
   Genes: E2348C_RS17995

69. 1-octadecanoyl-sn-glycerol 3-phosphate O-acyltransferase (n-C18:0) (AGPAT180), EC 2.3.1.51
   1-octadecanoyl-sn-glycerol 3-phosphate + Octadecanoyl-ACP (n-C18:0ACP) => Acyl carrier protein + 1,2-dioctadecanoyl-sn-glycerol 3-phosphate  (cytosol)
   Genes: E2348C_RS17775

70. CDP-diacylglycerol synthetase (n-C18:0) (DASYN180), EC 2.7.7.41
   CTP + H+ + 1,2-dioctadecanoyl-sn-glycerol 3-phosphate => CDP-1,2-dioctadecanoylglycerol + Diphosphate  (cytosol)
   Genes: cdsA [E2348C_RS00930]

71. CDP-Diacylglycerol pyrophostatase (n-C18:0) (CDAPPA180), EC 3.6.1.26
   CDP-1,2-dioctadecanoylglycerol + H2O => CMP + 2 H+ + 1,2-dioctadecanoyl-sn-glycerol 3-phosphate  (cytosol)
   Genes: E2348C_RS22685

72. Phosphatidate phosphatase (n-C18:0) (PAPA180)
   H2O + 1,2-dioctadecanoyl-sn-glycerol 3-phosphate => 1,2-Diacyl-sn-glycerol (dioctadecanoyl, n-C18:0) + Phosphate  (cytosol)
   Genes: E2348C_RS07820

73. Diacylglycerol kinase (n-C18:0) (DAGK180)
   1,2-Diacyl-sn-glycerol (dioctadecanoyl, n-C18:0) + ATP => ADP + H+ + 1,2-dioctadecanoyl-sn-glycerol 3-phosphate  (cytosol)
   Genes: E2348C_RS23465

74. Phosphatidylserine syntase (n-C18:0) (PSSA180), EC 2.7.8.8
   CDP-1,2-dioctadecanoylglycerol + L-Serine => CMP + H+ + Phosphatidylserine (dioctadecanoyl, n-C18:0)  (cytosol)
   Genes: pssA [E2348C_RS15335]

75. Phosphatidylserine decarboxylase (n-C18:0) (PSD180), EC 4.1.1.65
   H+ + Phosphatidylserine (dioctadecanoyl, n-C18:0) => CO2 + Phosphatidylethanolamine (dioctadecanoyl, n-C18:0)  (cytosol)
   Genes: E2348C_RS24145

76. Phosphatidylglycerol synthase (n-C18:0) (PGSA180), EC 2.7.8.5
   CDP-1,2-dioctadecanoylglycerol + Glycerol 3-phosphate => CMP + H+ + Phosphatidylglycerophosphate (dioctadecanoyl, n-C18:0)  (cytosol)
   Genes: E2348C_RS10870

77. Phosphatidylglycerol phosphate phosphatase (n-C18:0) (PGPP180), EC 3.1.3.27
   H2O + Phosphatidylglycerophosphate (dioctadecanoyl, n-C18:0) => Phosphatidylglycerol (dioctadecanoyl, n-C18:0) + Phosphate  (cytosol)
   Genes: E2348C_RS01855 or E2348C_RS07820

78. Lysophospholipase L2 (acyltransferase, 2-acyl-glycerophosphoglycerol, n-C18:0) (LPLIPAL2ATG180)
   2-Acyl-sn-glycero-3-phosphoglycerol (n-C18:0) + Phosphatidylglycerol (dioctadecanoyl, n-C18:0) => Acyl phosphatidylglycerol (n-C18:0) + Glycerophosphoglycerol  (cytosol)
   Genes: E2348C_RS22140

79. Lysophospholipase L2 (acyltransferase, 2-acyl-glycerophosphoethanolamine, n-C18:0) (LPLIPAL2ATE180)
   2-Acyl-sn-glycero-3-phosphoethanolamine (n-C18:0) + Phosphatidylglycerol (dioctadecanoyl, n-C18:0) => Acyl phosphatidylglycerol (n-C18:0) + Sn-Glycero-3-phosphoethanolamine  (cytosol)
   Genes: E2348C_RS22140

80. Acyl-phosphate:glycerol-3-phosphate acyltransferase (C18:1) (APG3PAT181)
   Glycerol 3-phosphate + Octadecanoyl-phosphate (n-C18:1) => 1-octadec-11-enoyl-sn-glycerol 3-phosphate + H+ + Phosphate  (cytosol)
   Genes: E2348C_RS17995

81. 1-octadec-7-enoyl-sn-glycerol 3-phosphate O-acyltransferase (n-C18:1) (AGPAT181), EC 2.3.1.51
   1-octadec-11-enoyl-sn-glycerol 3-phosphate + Cis-octadec-11-enoyl-[acyl-carrier protein] (n-C18:1) => Acyl carrier protein + 1,2-dioctadec-11-enoyl-sn-glycerol 3-phosphate  (cytosol)
   Genes: E2348C_RS17775

82. CDP-diacylglycerol synthetase (n-C18:1) (DASYN181), EC 2.7.7.41
   CTP + H+ + 1,2-dioctadec-11-enoyl-sn-glycerol 3-phosphate => CDP-1,2-dioctadec-11-enoylglycerol + Diphosphate  (cytosol)
   Genes: cdsA [E2348C_RS00930]

83. CDP-Diacylglycerol pyrophostatase (n-C18:1) (CDAPPA181), EC 3.6.1.26
   CDP-1,2-dioctadec-11-enoylglycerol + H2O => CMP + 2 H+ + 1,2-dioctadec-11-enoyl-sn-glycerol 3-phosphate  (cytosol)
   Genes: E2348C_RS22685

84. Phosphatidate phosphatase (n-C18:1) (PAPA181)
   H2O + 1,2-dioctadec-11-enoyl-sn-glycerol 3-phosphate => 1,2-Diacyl-sn-glycerol (dioctadec-11-enoyl, n-C18:1) + Phosphate  (cytosol)
   Genes: E2348C_RS07820

85. Diacylglycerol kinase (n-C18:1) (DAGK181)
   1,2-Diacyl-sn-glycerol (dioctadec-11-enoyl, n-C18:1) + ATP => ADP + H+ + 1,2-dioctadec-11-enoyl-sn-glycerol 3-phosphate  (cytosol)
   Genes: E2348C_RS23465

86. Phosphatidylserine syntase (n-C18:1) (PSSA181), EC 2.7.8.8
   CDP-1,2-dioctadec-11-enoylglycerol + L-Serine => CMP + H+ + Phosphatidylserine (dioctadec-11-enoyl, n-C18:1)  (cytosol)
   Genes: pssA [E2348C_RS15335]

87. Phosphatidylserine decarboxylase (n-C18:1) (PSD181), EC 4.1.1.65
   H+ + Phosphatidylserine (dioctadec-11-enoyl, n-C18:1) => CO2 + Phosphatidylethanolamine (dioctadec-11-enoyl, n-C18:1)  (cytosol)
   Genes: E2348C_RS24145

88. Cyclopropane fatty acid synthase (Phosphatidylethanolamine, n-C18:0) (CFAS180E), EC 2.1.1.79
   2 S-Adenosyl-L-methionine + Phosphatidylethanolamine (dioctadec-11-enoyl, n-C18:1) => 2 S-Adenosyl-L-homocysteine + Cyclopropane phosphatidylethanolamine (dioctadec-11,12-cyclo-anoyl, n-C18:0 cyclo) + 2 H+  (cytosol)
   Genes: E2348C_RS09345

89. Phosphatidylglycerol synthase (n-C18:1) (PGSA181), EC 2.7.8.5
   CDP-1,2-dioctadec-11-enoylglycerol + Glycerol 3-phosphate => CMP + H+ + Phosphatidylglycerophosphate (dioctadec-11-enoyl, n-C18:1)  (cytosol)
   Genes: E2348C_RS10870

90. Phosphatidylglycerol phosphate phosphatase (n-C18:1) (PGPP181), EC 3.1.3.27
   H2O + Phosphatidylglycerophosphate (dioctadec-11-enoyl, n-C18:1) => Phosphatidylglycerol (dioctadec-11-enoyl, n-C18:1) + Phosphate  (cytosol)
   Genes: E2348C_RS07820 or E2348C_RS01855

91. Lysophospholipase L2 (acyltransferase, 2-acyl-glycerophosphoglycerol, n-C18:1) (LPLIPAL2ATG181)
   2-Acyl-sn-glycero-3-phosphoglycerol (n-C18:1) + Phosphatidylglycerol (dioctadec-11-enoyl, n-C18:1) => Acyl phosphatidylglycerol (n-C18:1) + Glycerophosphoglycerol  (cytosol)
   Genes: E2348C_RS22140

92. Cyclopropane fatty acid synthase (Phosphatidylglycerol, n-C18:0) (CFAS180G), EC 2.1.1.79
   2 S-Adenosyl-L-methionine + Phosphatidylglycerol (dioctadec-11-enoyl, n-C18:1) => 2 S-Adenosyl-L-homocysteine + Cyclopropane phosphatidylglycerol (dioctadec-11,12-cyclo-anoyl, n-C18:0 cyclo) + 2 H+  (cytosol)
   Genes: E2348C_RS09345

93. Lysophospholipase L2 (acyltransferase, 2-acyl-glycerophosphoethanolamine, n-C18:1) (LPLIPAL2ATE181)
   2-Acyl-sn-glycero-3-phosphoethanolamine (n-C18:1) + Phosphatidylglycerol (dioctadec-11-enoyl, n-C18:1) => Acyl phosphatidylglycerol (n-C18:1) + Sn-Glycero-3-phosphoethanolamine  (cytosol)
   Genes: E2348C_RS22140

94. Glycerol-3-phosphate acyltransferase (C12:0) (G3PAT120), EC 2.3.1.15
   Dodecanoyl-ACP (n-C12:0ACP) + Glycerol 3-phosphate => 1-dodecanoyl-sn-glycerol 3-phosphate + Acyl carrier protein  (cytosol)
   Genes: E2348C_RS06325 and E2348C_RS23460

95. Glycerol-3-phosphate acyltransferase (C14:0) (G3PAT140), EC 2.3.1.15
   Glycerol 3-phosphate + Myristoyl-ACP (n-C14:0ACP) => 1-tetradecanoyl-sn-glycerol 3-phosphate + Acyl carrier protein  (cytosol)
   Genes: E2348C_RS06325 and E2348C_RS23460

96. Glycerol-3-phosphate acyltransferase (C14:1) (G3PAT141), EC 2.3.1.15
   Glycerol 3-phosphate + Cis-tetradec-7-enoyl-[acyl-carrier protein] (n-C14:1) => 1-tetradec-7-enoyl-sn-glycerol 3-phosphate + Acyl carrier protein  (cytosol)
   Genes: E2348C_RS06325 and E2348C_RS23460

97. Glycerol-3-phosphate acyltransferase (C16:0) (G3PAT160), EC 2.3.1.15
   Glycerol 3-phosphate + Palmitoyl-ACP (n-C16:0ACP) => 1-hexadecanoyl-sn-glycerol 3-phosphate + Acyl carrier protein  (cytosol)
   Genes: E2348C_RS06325 and E2348C_RS23460

98. Glycerol-3-phosphate acyltransferase (C16:1) (G3PAT161), EC 2.3.1.15
   Glycerol 3-phosphate + Cis-hexadec-9-enoyl-[acyl-carrier protein] (n-C16:1) => 1-hexadec-9-enoyl-sn-glycerol 3-phosphate + Acyl carrier protein  (cytosol)
   Genes: E2348C_RS06325 and E2348C_RS23460

99. Glycerol-3-phosphate acyltransferase (C18:0) (G3PAT180), EC 2.3.1.15
   Glycerol 3-phosphate + Octadecanoyl-ACP (n-C18:0ACP) => 1-octadecanoyl-sn-glycerol 3-phosphate + Acyl carrier protein  (cytosol)
   Genes: E2348C_RS06325 and E2348C_RS23460

100. Glycerol-3-phosphate acyltransferase (C18:1) (G3PAT181), EC 2.3.1.15
   Glycerol 3-phosphate + Cis-octadec-11-enoyl-[acyl-carrier protein] (n-C18:1) => 1-octadec-11-enoyl-sn-glycerol 3-phosphate + Acyl carrier protein  (cytosol)
   Genes: E2348C_RS06325 and E2348C_RS23460

101. Lysophospholipase L2 (2-acylglycerophosphoethanolamine, n-C14:0) (LPLIPAL2E140)
   2-Acyl-sn-glycero-3-phosphoethanolamine (n-C14:0) + H2O => Sn-Glycero-3-phosphoethanolamine + H+ + Tetradecanoate (n-C14:0)  (cytosol)
   Genes: E2348C_RS22140

102. 2-acyl-glycerophospho-ethanolamine acyltransferase (n-C14:0) (2AGPEAT140)
   2-Acyl-sn-glycero-3-phosphoethanolamine (n-C14:0) + ATP + Tetradecanoate (n-C14:0) => AMP + Phosphatidylethanolamine (ditetradecanoyl, n-C14:0) + Diphosphate  (cytosol)
   Genes: E2348C_RS16665

103. 2-acyl-glycerophospho-glycerol acyltransferase (n-C14:0) (2AGPGAT140)
   2-Acyl-sn-glycero-3-phosphoglycerol (n-C14:0) + ATP + Tetradecanoate (n-C14:0) => AMP + Phosphatidylglycerol (ditetradecanoyl, n-C14:0) + Diphosphate  (cytosol)
   Genes: E2348C_RS16665

104. Lysophospholipase L2 (2-acylglycerophosphoethanolamine, n-C14:1) (LPLIPAL2E141)
   2-Acyl-sn-glycero-3-phosphoethanolamine (n-C14:1) + H2O => Sn-Glycero-3-phosphoethanolamine + H+ + Tetradecenoate (n-C14:1)  (cytosol)
   Genes: E2348C_RS22140

105. 2-acyl-glycerophospho-ethanolamine acyltransferase (n-C14:1) (2AGPEAT141)
   2-Acyl-sn-glycero-3-phosphoethanolamine (n-C14:1) + ATP + Tetradecenoate (n-C14:1) => AMP + Phosphatidylethanolamine (ditetradec-7-enoyl, n-C14:1) + Diphosphate  (cytosol)
   Genes: E2348C_RS16665

106. 2-acyl-glycerophospho-glycerol acyltransferase (n-C14:1) (2AGPGAT141)
   2-Acyl-sn-glycero-3-phosphoglycerol (n-C14:1) + ATP + Tetradecenoate (n-C14:1) => AMP + Phosphatidylglycerol (ditetradec-7-enoyl, n-C14:1) + Diphosphate  (cytosol)
   Genes: E2348C_RS16665

107. Lysophospholipase L2 (2-acylglycerophosphoethanolamine, n-C16:0) (LPLIPAL2E160), EC 3.1.1.5
   2-Acyl-sn-glycero-3-phosphoethanolamine (n-C16:0) + H2O => Sn-Glycero-3-phosphoethanolamine + H+ + Hexadecanoate (n-C16:0)  (cytosol)
   Genes: E2348C_RS22140

108. 2-acyl-glycerophospho-ethanolamine acyltransferase (n-C16:0) (2AGPEAT160), EC 2.3.1.40
   2-Acyl-sn-glycero-3-phosphoethanolamine (n-C16:0) + ATP + Hexadecanoate (n-C16:0) => AMP + Phosphatidylethanolamine (dihexadecanoyl, n-C16:0) + Diphosphate  (cytosol)
   Genes: E2348C_RS16665

109. 2-acyl-glycerophospho-glycerol acyltransferase (n-C16:0) (2AGPGAT160)
   2-Acyl-sn-glycero-3-phosphoglycerol (n-C16:0) + ATP + Hexadecanoate (n-C16:0) => AMP + Phosphatidylglycerol (dihexadecanoyl, n-C16:0) + Diphosphate  (cytosol)
   Genes: E2348C_RS16665

110. Lysophospholipase L2 (2-acylglycerophosphoethanolamine, n-C16:1) (LPLIPAL2E161)
   2-Acyl-sn-glycero-3-phosphoethanolamine (n-C16:1) + H2O => Sn-Glycero-3-phosphoethanolamine + H+ + Hexadecenoate (n-C16:1)  (cytosol)
   Genes: E2348C_RS22140

111. 2-acyl-glycerophospho-ethanolamine acyltransferase (n-C16:1) (2AGPEAT161)
   2-Acyl-sn-glycero-3-phosphoethanolamine (n-C16:1) + ATP + Hexadecenoate (n-C16:1) => AMP + Phosphatidylethanolamine (dihexadec-9enoyl, n-C16:1) + Diphosphate  (cytosol)
   Genes: E2348C_RS16665

112. 2-acyl-glycerophospho-glycerol acyltransferase (n-C16:1) (2AGPGAT161)
   2-Acyl-sn-glycero-3-phosphoglycerol (n-C16:1) + ATP + Hexadecenoate (n-C16:1) => AMP + Phosphatidylglycerol (dihexadec-9-enoyl, n-C16:1) + Diphosphate  (cytosol)
   Genes: E2348C_RS16665

113. Lysophospholipase L2 (2-acylglycerophosphoethanolamine, n-C18:0) (LPLIPAL2E180), EC 3.1.1.5
   2-Acyl-sn-glycero-3-phosphoethanolamine (n-C18:0) + H2O => Sn-Glycero-3-phosphoethanolamine + H+ + Octadecanoate (n-C18:0)  (cytosol)
   Genes: E2348C_RS22140

114. 2-acyl-glycerophospho-ethanolamine acyltransferase (n-C18:0) (2AGPEAT180), EC 2.3.1.40
   2-Acyl-sn-glycero-3-phosphoethanolamine (n-C18:0) + ATP + Octadecanoate (n-C18:0) => AMP + Phosphatidylethanolamine (dioctadecanoyl, n-C18:0) + Diphosphate  (cytosol)
   Genes: E2348C_RS16665

115. 2-acyl-glycerophospho-glycerol acyltransferase (n-C18:0) (2AGPGAT180)
   2-Acyl-sn-glycero-3-phosphoglycerol (n-C18:0) + ATP + Octadecanoate (n-C18:0) => AMP + Phosphatidylglycerol (dioctadecanoyl, n-C18:0) + Diphosphate  (cytosol)
   Genes: E2348C_RS16665

116. Lysophospholipase L2 (2-acylglycerophosphoethanolamine, n-C18:1) (LPLIPAL2E181)
   2-Acyl-sn-glycero-3-phosphoethanolamine (n-C18:1) + H2O => Sn-Glycero-3-phosphoethanolamine + H+ + Octadecenoate (n-C18:1)  (cytosol)
   Genes: E2348C_RS22140

117. 2-acyl-glycerophospho-ethanolamine acyltransferase (n-C18:1) (2AGPEAT181)
   2-Acyl-sn-glycero-3-phosphoethanolamine (n-C18:1) + ATP + Octadecenoate (n-C18:1) => AMP + Phosphatidylethanolamine (dioctadec-11-enoyl, n-C18:1) + Diphosphate  (cytosol)
   Genes: E2348C_RS16665

118. 2-acyl-glycerophospho-glycerol acyltransferase (n-C18:1) (2AGPGAT181)
   2-Acyl-sn-glycero-3-phosphoglycerol (n-C18:1) + ATP + Octadecenoate (n-C18:1) => AMP + Phosphatidylglycerol (dioctadec-11-enoyl, n-C18:1) + Diphosphate  (cytosol)
   Genes: E2348C_RS16665

119. Lysophospholipase L2 (2-acylglycerophosphoglycerol, n-C12:0) (LPLIPAL2G120)
   2-Acyl-sn-glycero-3-phosphoglycerol (n-C12:0) + H2O => Dodecanoate (n-C12:0) + Glycerophosphoglycerol + H+  (cytosol)
   Genes: E2348C_RS22140

120. Lysophospholipase L2 (2-acylglycerophosphoglycerol, n-C14:0) (LPLIPAL2G140)
   2-Acyl-sn-glycero-3-phosphoglycerol (n-C14:0) + H2O => Glycerophosphoglycerol + H+ + Tetradecanoate (n-C14:0)  (cytosol)
   Genes: E2348C_RS22140

121. Lysophospholipase L2 (2-acylglycerophosphoglycerol, n-C14:1) (LPLIPAL2G141)
   2-Acyl-sn-glycero-3-phosphoglycerol (n-C14:1) + H2O => Glycerophosphoglycerol + H+ + Tetradecenoate (n-C14:1)  (cytosol)
   Genes: E2348C_RS22140

122. Lysophospholipase L2 (2-acylglycerophosphoglycerol, n-C16:0) (LPLIPAL2G160)
   2-Acyl-sn-glycero-3-phosphoglycerol (n-C16:0) + H2O => Glycerophosphoglycerol + H+ + Hexadecanoate (n-C16:0)  (cytosol)
   Genes: E2348C_RS22140